Transcription Factor OsbZIP60-like Regulating OsP5CS1 Gene and 2-Acetyl-1-pyrroline (2-AP) Biosynthesis in Aromatic Rice
Transcription Factor OsbZIP60-like Regulating OsP5CS1 Gene and 2-Acetyl-1-pyrroline (2-AP) Biosynthesis in Aromatic Rice. Gegen Bao, et al. Plants (Basel). 2024 Jan;13(1). PMC10780308, F1

2-AP biosynthetic pathway
